Organism: Pseudomonas aeruginosa PAO1
Source: PAMDB

Proteins:
Cyanate hydratase (cynS, PA2052)

Metabolites:
Carbon dioxide; Cyanate; Water; Carbamic acid; Ammonium; Hydrogen Ion; Hydrogen carbonate

Pathway: cyanate degradation